Organism: Pseudomonas putida (strain ATCC 47054 / DSM 6125 / CFBP 8728 / NCIMB 11950 / KT2440)

Sub-pathway: N-carbamoylputrescine from agmatine
Step 1 of 1: Agmatine deiminase, gene aguA (PP_0266), UniProt Q88R68, EC 3.5.3.12
  agmatine + H2O = N-carbamoylputrescine + NH4(+) [RHEA:18037]
  Function: Mediates the hydrolysis of agmatine into N-carbamoylputrescine in the arginine decarboxylase (ADC) pathway of putrescine biosynthesis, a basic polyamine.
  Evidence for the pathway: by sequence model

Pathway: putrescine biosynthesis via agmatine pathway (amine and polyamine biosynthesis) in Pseudomonas putida (strain ATCC 47054 / DSM 6125 / CFBP 8728 / NCIMB 11950 / KT2440).
